MNXR171015: eupatolide synthase

Reaction: reduced [NADPH--hemoprotein reductase] (MNXM1090405) + 8beta-hydroxygermacra-1(10),4,11(13)-trien-12-oate (MNXM147885) + O2 (MNXM735438) = oxidized [NADPH--hemoprotein reductase] (MNXM1090406) + eupatolide (MNXM52962) + 2 H2O (WATER)
Not balanced or not checked.
EC numbers: 1.14.14.169 (eupatolide synthase)

The same reaction in each source database:
- Rhea 57972: 8beta-hydroxygermacra-1(10),4,11(13)-trien-12-oate + reduced [NADPH--hemoprotein reductase] + O2 = eupatolide + oxidized [NADPH--hemoprotein reductase] + 2 H2O
